Mifepristone
Ovis aries, Comparative Toxicogenomics Database, MeSH D015735

Mifepristone results in decreased expression of protein:
- MAPK1, MAPK3 (PMID 19528364)

Interactions in context:
- Mifepristone inhibits the reaction [Progesterone results in decreased expression of CDH1 protein] (PMID 17478549)
- Mifepristone inhibits the reaction [Progesterone results in decreased expression of CLDN1 protein] (PMID 17478549)
- Mifepristone inhibits the reaction [Progesterone results in decreased expression of CLDN2 protein] (PMID 17478549)
- Mifepristone inhibits the reaction [Progesterone results in decreased expression of CLDN3 protein] (PMID 17478549)
- Mifepristone inhibits the reaction [Progesterone results in decreased expression of CLDN4 protein] (PMID 17478549)
- Mifepristone inhibits the reaction [Progesterone results in decreased expression of CTNNB1 mRNA] (PMID 17478549)
- Mifepristone inhibits the reaction [Progesterone results in decreased expression of CTNNB1 protein] (PMID 17478549)
- Mifepristone inhibits the reaction [Progesterone results in increased expression of HSD11B1 mRNA] (PMID 19696010)
- Mifepristone inhibits the reaction [Progesterone results in increased expression of IL6ST mRNA] (PMID 19060097)
- Mifepristone inhibits the reaction [Progesterone results in increased expression of LIFR mRNA] (PMID 19060097)
- [Mifepristone co-treated with Fulvestrant] results in decreased expression of MAPK1 protein (PMID 19528364)
- [Mifepristone co-treated with Fulvestrant] results in decreased expression of MAPK3 protein (PMID 19528364)
- Mifepristone inhibits the reaction [Progesterone results in increased expression of NR3C1 protein] (PMID 19696010)
- Mifepristone inhibits the reaction [Progesterone results in decreased expression of OCLN protein] (PMID 17478549)
- Mifepristone inhibits the reaction [Progesterone results in increased expression of PTGS2 protein] (PMID 19696010)
- [Progesterone co-treated with Mifepristone] results in decreased expression of SLC2A1 mRNA (PMID 19696016)
- [Progesterone co-treated with Mifepristone] results in decreased expression of SLC5A1 mRNA (PMID 19696016)
- [Progesterone co-treated with Mifepristone] results in decreased expression of SLC7A2 mRNA (PMID 19696016)
- Mifepristone inhibits the reaction [Progesterone results in decreased expression of TJP2 protein] (PMID 17478549)
